# Citric acid monohydrate (USP)
KEGG drug D01222
Also called: Citric acid hydrate (JP18); Citric acid (TN)

[Properties]
* Formula: C6H8O7. H2O
* Exact mass: 210.0376
* Mol weight: 210.14

[Efficacy]
* Pharmaceutic aid (buffering agent, flavor)

[Classification]
* Anatomical Therapeutic Chemical (ATC) classification > A ALIMENTARY TRACT AND METABOLISM > A09 DIGESTIVES, INCL. ENZYMES > A09A DIGESTIVES, INCL. ENZYMES > A09AB Acid preparations > A09AB04 Citric acid
* Therapeutic category of drugs in Japan > 7  Agents not mainly for therapeutic purpose > 71  Dispensing medicines > 714  Flavorings, deodorants, coloring agents > 7149  Others
* Risk category of Japanese OTC drugs > Third-class OTC drugs > Inorganic and organic chemicals > Anhydrous citric acid
* Drugs listed in the Japanese Pharmacopoeia > Chemicals

[Comment]
* Same as: C12649
* Therapeutic category: 7149
* ATC code: A09AB04
* Chemical structure group: DG00111
* Product (DG00111): D01222<JP>
* Product (mixture): D02953<US> D02955<US> D04978<JP> D08741<JP>

[Cross-references]
* CAS: 5949-29-1
* PubChem: 7848285
* LigandBox: D01222
* NIKKAJI: J231.624B
